Fatty acid biosynthesis in Opitutus terrae (strain DSM 11246 / JCM 15787 / PB90-1)

Class: Lipid metabolism

Member: Enoyl-[acyl-carrier-protein] reductase [NADH], gene fabV (Oter_3891), UniProt B1ZZ93, EC 1.3.1.9
  a 2,3-saturated acyl-[ACP] + NAD(+) = a (2E)-enoyl-[ACP] + NADH + H(+) [RHEA:10240]
  Function: Involved in the final reduction of the elongation cycle of fatty acid synthesis (FAS II). Catalyzes the reduction of a carbon-carbon double bond in an enoyl moiety that is covalently linked to an acyl carrier protein (ACP).
  Evidence for the pathway: by sequence model
